Jkamp: innate immunity interactions
Curated in InnateDB. Organism: Mus musculus.

- Jkamp physically interacts with Mapk8 (physical interaction). coimmunoprecipitation, fibroblast, PMID 16166642
- MAPK8 physically interacts with Jkamp (physical interaction). anti tag coimmunoprecipitation, kidney cell line, PMID 16166642; gst pull down, PMID 16166642
- PSMC3 interacts with Jkamp (physical association). anti tag coimmunoprecipitation, epithelial cell, embryonic kidney cell line, PMID 19269966
- PSMC6 interacts with Jkamp (physical association). anti tag coimmunoprecipitation, epithelial cell, embryonic kidney cell line, PMID 19269966
- PSMD2 interacts with Jkamp (physical association). anti tag coimmunoprecipitation, epithelial cell, embryonic kidney cell line, PMID 19269966
- RNF5 interacts with Jkamp (physical association). anti tag coimmunoprecipitation, epithelial cell, embryonic kidney cell line, PMID 19269966